Organism: Homo sapiens

Regulation collected from pathway and interaction resources:
1. MYC (Myc proto-oncogene protein) induces transcription of [this gene product] [DoRothEA-A, HTRI, HTRIdb, RegNetwork, TRED, DoRothEA confidence A; PMID 12747840]

Intercellular roles and location: intracellular

Target: ZNF234
Identifier: Q14588
Protein name: Zinc finger protein 234